MNXR132788: reaction in the MetaNetX namespace

Reaction: fluoride (MNXM1092965) + alpha-D-xylose (MNXM146363) + H(+) (MNXM1) = alpha-D-Xylopyranosyl fluoride (MNXM166961) + H2O (WATER)
Mass and charge balanced.
Compounds:
- fluoride (MNXM1092965; chebi:17051), F, charge -1, SMILES [F-]
- alpha-D-xylose (MNXM146363; chebi:28518), C5H10O5, charge 0, SMILES O[C@@H]1[C@@H](O)[C@@H](O)OC[C@H]1O
- H(+) (MNXM1; mnx:PROTON), H, charge 1, SMILES [H+]
- alpha-D-Xylopyranosyl fluoride (MNXM166961; sabiorkM:18800), C5H9FO4, charge 0, SMILES OC[C@H]1O[C@H](F)[C@H](O)[C@H]1O
- H2O (WATER; mnx:WATER), H2O, charge 0, SMILES [H]O[H]
EC numbers: 3.2.1

The same reaction in each source database:
- SABIO-RK 6549: H2O + alpha-D-Xylopyranosyl fluoride = F- + alpha-D-Xylose
